# transmembrane
Organism: Homo sapiens
Source: LOCATE, locational category of intercellular communication

Members (2654):
1. A4GALT, A4GNT, AADAC, ABCA1, ABCA12, ABCA13, ABCA2, ABCA5, ABCA7, ABCB1, ABCB10, ABCB11, ABCB4, ABCB5, ABCB6, ABCB7, ABCB8, ABCB9, ABCC1, ABCC10, ABCC2, ABCC3, ABCC5, ABCC6, ABCC8, ABCC9, ABCD1, ABCD2, ABCD3, ABCD4, ABCG1, ABCG2, ABCG5, ABCG8, ABHD14A, ABO, ACBD5, ACE, ACE2, ACER1, ACER2, ACER3, ACKR1, ACKR2, ACOX2, ACP2, ACSBG1, ACSL1, ACSL3, ACSL4
2. ACSL5, ACSL6, ACSM1, ACSS1, ACSS2, ACVR1B, ACVR2A, ACVR2B, ACVRL1, ADAM10, ADAM11, ADAM12, ADAM15, ADAM17, ADAM18, ADAM19, ADAM2, ADAM21, ADAM22, ADAM28, ADAM29, ADAM33, ADAM7, ADAM8, ADAM9, ADAMTS4, ADAMTS9, ADCY1, ADCY2, ADCY3, ADCY4, ADCY5, ADCY6, ADCY7, ADCY8, ADCY9, ADCYAP1R1, ADGRA2, ADGRA3, ADGRB1, ADGRB2, ADGRB3, ADGRE1, ADGRE2, ADGRE3, ADGRE5, ADGRF5, ADGRG1, ADGRG2, ADGRL1
3. ADGRL4, ADH5, ADIG, ADIPOR1, ADIPOR2, ADORA1, ADORA2A, ADORA2B, ADORA3, ADPGK, ADRA1B, ADRA1D, ADRA2B, ADRA2C, ADRB1, ADRB2, ADRB3, AFF2, AFG3L2, AFMID, AGER, AGPAT3, AGPAT5, AGTR1, AGTR2, AHR, AIFM1, AIFM2, AJAP1, AKAP1, ALCAM, ALDH3A2, ALG1, ALG10, ALG10B, ALG12, ALG2, ALG5, ALG6, ALG8, ALG9, ALK, ALOX5AP, AMACR, AMD1, AMFR, AMHR2, AMIGO2, ANGPTL4, ANKH
4. ANO5, ANPEP, ANTXR1, ANTXR2, AP1G2, AP2A1, APH1A, APH1B, APLNR, APLP1, APLP2, APOBEC1, APOL1, APOL2, APOL3, APOL4, APOL6, APOLD1, APP, AQP1, AQP10, AQP2, AQP3, AQP4, AQP5, AQP6, AQP8, AQP9, ARB2A, AREG, ARHGAP26, ARID1B, ARL6IP1, ARL6IP5, ARMCX2, ARSD, ARSF, ARSG, ARSL, ART1, ART3, ART4, ASAH2, ASCL1, ASGR1, ASGR2, ASIC2, ASIC3, ASPH, ASTN1
5. ATAD3A, ATAD3B, ATAD3C, ATF6, ATF6B, ATG9A, ATL1, ATP10A, ATP10B, ATP10D, ATP11B, ATP12A, ATP13A4, ATP1A1, ATP1A2, ATP1A3, ATP1A4, ATP1B1, ATP1B2, ATP1B3, ATP2A1, ATP2A2, ATP2A3, ATP2B1, ATP2B2, ATP2B3, ATP2B4, ATP2C1, ATP4A, ATP4B, ATP5MC1, ATP5MC2, ATP5MC3, ATP5MF, ATP6AP1, ATP6AP2, ATP6V0A1, ATP6V0A4, ATP6V0C, ATP6V0E1, ATP7B, ATP8B2, ATRAID, ATRN, ATRNL1, AUP1, AVPR1A, AVPR1B, AVPR2, AWAT1
6. AXL, B3GALNT1, B3GALT2, B3GAT2, B3GAT3, B3GNT2, B3GNT3, B3GNT4, B3GNT5, B4GALNT2, B4GALNT3, B4GALT1, B4GALT2, B4GALT3, B4GALT5, B4GALT6, B4GALT7, B4GAT1, BACE1, BACE2, BAMBI, BAX, BCAM, BCAP29, BCAP31, BCAT2, BCHE, BCL2, BCL2L1, BCL2L10, BCL2L13, BCL2L2, BDKRB1, BDKRB2, BDNF, BEST1, BET1, BET1L, BEX4, BFAR, BIK, BIRC6, BMP2K, BMPR1A, BMPR1B, BMPR2, BNIP3, BNIP3L, BNIPL, BRI3
7. BRS3, BRSK1, BRSK2, BSCL2, BSG, BSND, BST2, BTC, BTD, BTLA, C16orf54, C1GALT1, C1GALT1C1, C1QTNF1, C1QTNF6, C1QTNF8, C3AR1, CA12, CA14, CA9, CACNA1B, CACNA1C, CACNA1E, CACNA1F, CACNA1H, CACNA1I, CACNA2D1, CACNA2D2, CACNG1, CACNG2, CACNG3, CACNG4, CACNG5, CACNG6, CACNG7, CACNG8, CADM2, CADM3, CALCR, CALY, CAMK1, CAMK1D, CAMK2A, CAMK2B, CAMK2G, CAMLG, CAND1, CANX, CARD19, CARM1
8. CASK, CASR, CATSPER3, CAV1, CAV2, CAV3, CCDC90B, CCKAR, CCKBR, CCNC, CCNE1, CCNO, CCR1, CCR10, CCR3, CCR4, CCR6, CCR7, CCR8, CCR9, CD151, CD163, CD163L1, CD180, CD19, CD1A, CD1B, CD1C, CD1E, CD2, CD200, CD200R1, CD207, CD209, CD22, CD226, CD24, CD247, CD27, CD274, CD276, CD28, CD300A, CD300E, CD302, CD320, CD34, CD37, CD38, CD3E
9. CD3G, CD4, CD40, CD44, CD46, CD47, CD48, CD5, CD52, CD53, CD58, CD6, CD63, CD68, CD69, CD7, CD70, CD72, CD74, CD79A, CD79B, CD80, CD81, CD82, CD83, CD84, CD86, CD8A, CD8B, CD9, CD93, CD96, CD99L2, CDAN1, CDC14B, CDC14C, CDCP1, CDH1, CDH10, CDH12, CDH15, CDH16, CDH17, CDH18, CDH19, CDH2, CDH20, CDH23, CDH24, CDH26
10. CDH3, CDH4, CDH5, CDH6, CDH7, CDH8, CDHR1, CDHR2, CDHR5, CDIPT, CDKN2A, CDKN3, CDON, CDS1, CDS2, CDYL, CEACAM1, CEACAM4, CEACAM6, CELSR2, CELSR3, CEND1, CERS1, CERS4, CERS5, CERS6, CES2, CFHR5, CH25H, CHEK2, CHL1, CHODL, CHRM1, CHRM2, CHRM3, CHRM4, CHRM5, CHRNA1, CHRNA2, CHRNA3, CHRNA4, CHRNA5, CHRNA6, CHRNA7, CHRNB1, CHRNB2, CHRNB3, CHRNB4, CHRNE, CHRNG
11. CHST12, CHST14, CHST2, CHST3, CHST4, CHST7, CHST9, CIP2A, CISD2, CLCA2, CLCC1, CLCN1, CLCN3, CLCN4, CLCN5, CLCN6, CLCN7, CLCNKB, CLDN1, CLDN10, CLDN11, CLDN12, CLDN14, CLDN15, CLDN16, CLDN17, CLDN18, CLDN2, CLDN3, CLDN4, CLDN5, CLDN6, CLDN7, CLDN8, CLDN9, CLEC12A, CLEC18C, CLEC1A, CLEC1B, CLEC2B, CLEC4A, CLEC4D, CLEC4E, CLEC4F, CLEC4G, CLEC5A, CLEC6A, CLGN, CLK2, CLMN
12. CLMP, CLN3, CLN6, CLN8, CLPSL1, CLSTN1, CLSTN2, CLSTN3, CLU, CMTM2, CMTM6, CMTM8, CNGA1, CNGA2, CNGA4, CNGB1, CNGB3, CNIH4, CNMD, CNNM2, CNNM3, CNNM4, CNOT1, CNR1, CNR2, CNST, CNTN1, CNTNAP1, CNTNAP3, COL17A1, COL25A1, COL4A4, COL6A6, COL8A2, COLEC12, COLQ, COMT, COQ2, COQ7, CORIN, COX10, COX11, COX15, COX18, COX4I1, COX4I2, COX6A2, COX6C, COX7A2, COX7A2L
13. COX7B, COX7B2, COX8C, CPD, CPED1, CPT1B, CPT1C, CR1, CR2, CRB2, CREB3, CREB3L1, CREB3L2, CREB3L3, CRELD1, CRHR1, CRHR2, CRLF2, CSF1, CSF1R, CSF2RB, CSF3R, CSPG4, CST7, CTNS, CTSA, CUL9, CUTA, CUX1, CX3CL1, CX3CR1, CXADR, CXCL16, CXCR1, CXCR4, CXCR5, CYB561, CYB5A, CYB5B, CYBA, CYC1, CYP19A1, CYP1A2, CYP26B1, CYP2C8, CYP2C9, CYP2D6, CYP2S1, CYP39A1, CYP3A4
14. CYP3A43, CYP3A7, CYP4A11, CYP4B1, CYP4Z1, CYP51A1, CYP7A1, CYP7B1, CYSLTR1, CYSLTR2, DAD1, DAPK2, DCBLD2, DCC, DCLK1, DDO, DDOST, DDR1, DERL1, DERL2, DERL3, DGCR2, DGLUCY, DHCR24, DHCR7, DHODH, DIABLO, DIP2A, DISP1, DKC1, DLK1, DLL1, DLL3, DLL4, DMPK, DMRT2, DNAH3, DNAJA2, DNAJC10, DNAJC14, DNAJC3, DNAJC30, DNAJC5, DNAJC6, DNER, DOCK1, DPAGT1, DPH1, DPM2, DPM3
15. DPP10, DPP6, DPP7, DPP8, DPY19L2P2, DRD1, DRD2, DRD3, DRD5, DSC1, DSC2, DSC3, DSE, DSG1, DSG2, DSG3, DSG4, DTX1, DUOX1, DUOX2, DUOXA1, DUOXA2, DUSP11, DUSP13B, EBP, ECI2, EDAR, EDEM1, EDEM3, EDNRB, EEF1AKMT3, EFNA4, EFNB1, EFNB2, EFNB3, EIF2AK3, ELANE, ELK4, ELN, ELOVL4, ELP2, EMB, EMCN, EMD, EML1, EML2, EML4, ENAM, ENG, ENOX2
16. ENPP1, ENTPD1, ENTPD2, ENTPD3, ENTPD4, ENTPD6, ENTPD7, EP400, EPB41L3, EPCAM, EPDR1, EPGN, EPHA2, EPHA3, EPHA4, EPHA5, EPHA8, EPHB1, EPHB2, EPHB3, EPHB4, EPHB6, EPOR, ERBB2, ERBB3, ERBB4, ERCC6, EREG, ERG28, ERGIC1, ERGIC2, ERGIC3, ERLIN1, ERN1, ERN2, ERVW-1, ESYT1, ETNK1, EXOG, EXT1, EXT2, EXTL1, EXTL3, F11R, F2R, F2RL1, F2RL2, F3, FAIM2, FAM20B
17. FAM20C, FAM210A, FAM234A, FAM3A, FAM3B, FANCA, FANCM, FAR1, FAR2, FAS, FASTK, FATE1, FBH1, FBP1, FBXO31, FBXO7, FBXW7, FCAMR, FCAR, FCER1A, FCER2, FCGR2A, FCGR2B, FCGR3A, FCGRT, FCRL2, FFAR1, FGF20, FGF22, FGF6, FGF7, FGFR1, FGFR2, FGFR3, FGFRL1, FIP1L1, FIS1, FKBP7, FKBP8, FKTN, FLRT1, FLRT2, FLRT3, FLT1, FLT3, FLT3LG, FLVCR1, FLVCR2, FMO3, FNDC4
18. FNDC5, FOLH1, FOLR1, FOXM1, FOXO1, FPR1, FRAS1, FREM2, FRMD5, FSCN2, FSHR, FTSJ3, FURIN, FUT10, FUT2, FUT3, FUT4, FUT5, FUT6, FUT7, FUT8, FUT9, FXYD1, FXYD2, FXYD3, FXYD5, FXYD6, FZD1, FZD2, FZD3, FZD7, FZD9, FZR1, G6PC1, GABBR1, GABRA1, GABRA3, GABRA4, GABRA5, GABRB1, GABRD, GABRE, GABRG1, GABRG2, GABRR1, GAL3ST1, GAL3ST4, GALC, GALNT1, GALNT10
19. GALNT12, GALNT14, GALNT15, GALNT17, GALNT3, GALNT6, GALNT8, GALNTL5, GALR1, GASK1B, GBA1, GBP1, GBP2, GCNT1, GCNT2, GCNT3, GCNT4, GDAP1, GET1, GET4, GFRA1, GGT1, GGT5, GGT7, GGTLC2, GHITM, GHR, GHRHR, GIMAP5, GJA1, GJA3, GJA4, GJA5, GJA8, GJB1, GJB2, GJB4, GJB5, GJB6, GJC1, GJD2, GJD3, GK2, GKN1, GLCE, GLG1, GLP1R, GLRA2, GLRA3, GLT8D2
20. GNAS, GNRHR, GNS, GOLGA5, GOLIM4, GOLM1, GOLM2, GOLT1B, GOSR1, GOSR2, GP1BA, GP2, GP5, GP9, GPA33, GPAA1, GPAM, GPAT3, GPBAR1, GPC3, GPD2, GPER1, GPM6A, GPM6B, GPN3, GPNMB, GPR107, GPR12, GPR132, GPR135, GPR137B, GPR143, GPR146, GPR150, GPR155, GPR173, GPR19, GPR25, GPR26, GPR31, GPR34, GPR37, GPR4, GPR42, GPR50, GPR65, GPR68, GPR85, GPRC5A, GPRC5B
21. GPRC5C, GPRC5D, GRHL1, GRIA1, GRIA2, GRIA3, GRID2, GRIK1, GRIK2, GRIK3, GRIK4, GRIK5, GRIN1, GRIN2A, GRIN2B, GRIN2D, GRM1, GRM2, GRM3, GRM6, GRM7, GRM8, GRPR, GTPBP1, GUCY2C, GUCY2D, GYPA, GYPC, GYPE, GZMA, HACD2, HACL1, HAS2, HAS3, HBEGF, HCAR3, HCN1, HCN2, HCN4, HCRTR1, HCST, HDAC10, HEPH, HERPUD1, HEXB, HFE, HHATL, HHLA2, HIGD1A, HJV
22. HLA-DMA, HLA-DMB, HLA-DOA, HLA-DOB, HLA-DQA1, HLA-DQA2, HLA-DQB1, HLA-DRA, HLA-DRB1, HLA-DRB3, HLA-E, HLA-F, HLCS, HM13, HMGCR, HMOX1, HMOX2, HNRNPL, HOXD11, HPN, HPR, HRAS, HRH1, HRH2, HRH4, HS2ST1, HS3ST2, HS3ST6, HS6ST1, HS6ST3, HSD11B1, HSD17B12, HSD17B2, HSD17B6, HSD3B1, HSD3B2, HSD3B7, HSP90AA2P, HTR1A, HTR1F, HTR2A, HTR3A, HTR4, HTR5A, HTR7, HTRA2, HYCC1, ICAM1, ICAM2, ICAM3
23. ICAM4, ICAM5, ICMT, ICOSLG, IDO1, IER3, IER3IP1, IFI27, IFI6, IFITM1, IFITM3, IFNAR1, IFNAR2, IFNGR1, IFNLR1, IGDCC3, IGDCC4, IGF1, IGF1R, IGSF11, IGSF3, IGSF6, IGSF8, IL10RB, IL11RA, IL12A, IL12RB1, IL13, IL13RA2, IL15RA, IL17RA, IL17RC, IL18RAP, IL1RAPL2, IL20RA, IL21R, IL24, IL25, IL27RA, IL2RA, IL2RB, IL31RA, IL4I1, IL4R, IL5RA, IL6R, IL6ST, IL7R, IL9R, ILF2
24. IMMT, IMPG2, INPP4A, INSIG1, INSR, INSRR, INTS2, IPO4, IPP, IRAG1, IRAG2, IRX1, ITGA1, ITGA10, ITGA11, ITGA2, ITGA2B, ITGA3, ITGA4, ITGA5, ITGA6, ITGA8, ITGA9, ITGAE, ITGAL, ITGAM, ITGAV, ITGAX, ITGB1, ITGB2, ITGB3, ITGB4, ITGB5, ITGB6, ITGB8, ITM2A, ITM2C, ITPR2, ITPR3, JAG1, JAG2, JAM2, JAM3, JKAMP, JPH1, JPH2, JPH3, JPH4, JRK, JTB
25. KCNA1, KCNA10, KCNA2, KCNA3, KCNA4, KCNA5, KCNA6, KCNB1, KCNB2, KCNC2, KCNC3, KCNC4, KCND2, KCND3, KCNE1, KCNE2, KCNE3, KCNF1, KCNG2, KCNG3, KCNG4, KCNH1, KCNH2, KCNH3, KCNH8, KCNIP3, KCNIP4, KCNJ1, KCNJ10, KCNJ11, KCNJ12, KCNJ14, KCNJ15, KCNJ16, KCNJ4, KCNJ6, KCNJ8, KCNJ9, KCNK1, KCNK13, KCNK2, KCNK4, KCNK5, KCNMB1, KCNMB3, KCNMB4, KCNN1, KCNN2, KCNN3, KCNN4
26. KCNQ1, KCNQ2, KCNQ3, KCNQ4, KCNQ5, KCNS2, KCNT2, KCNV1, KCNV2, KDELR2, KDSR, KIR2DL3, KIR2DL4, KIR2DL5A, KIR2DS1, KIR2DS4, KIR3DL3, KIRREL2, KISS1R, KITLG, KL, KLHL20, KLRB1, KLRC1, KLRC4, KLRD1, KLRF1, KLRG1, KLRK1, KMO, KPNA3, KREMEN1, KREMEN2, KRT4, KTN1, L2HGDH, LACTB, LAG3, LAIR1, LAMP1, LAMP2, LAPTM4B, LARGE1, LBR, LCAT, LCLAT1, LCTL, LDAF1, LEMD3, LEPR
27. LEPROT, LEPROTL1, LETM1, LETMD1, LGALS14, LGR6, LHFPL6, LIFR, LILRA5, LILRA6, LILRB1, LILRB5, LINGO1, LINGO2, LINGO4, LITAF, LMAN1, LMAN2, LMAN2L, LMBR1, LMBR1L, LMTK2, LNPEP, LPAR2, LPAR3, LPAR5, LPGAT1, LRCH4, LRIG2, LRIT1, LRP10, LRP12, LRP6, LRRC25, LRRC8C, LRRN3, LSR, LSS, LST1, LTA, LTB, LTB4R, LTB4R2, LTBP3, LTBR, LTC4S, LTK, LVRN, LY6E, LY6G6F
28. LY9, LYSMD3, LYVE1, LYZL2, M6PR, MADCAM1, MAG, MAGEA10, MAGEA11, MAGEC1, MAGED1, MAGED4, MAGT1, MAL, MALL, MAMDC4, MAN1A1, MAN1A2, MAN1B1, MAN1C1, MAN2A1, MAN2A2, MAN2B1, MANEA, MAOA, MAOB, MAP1A, MAP4K4, MAPKAPK5, MARCHF2, MARCHF4, MARCHF8, MARCHF9, MARK1, MARK2, MARK3, MARK4, MBOAT2, MBTPS1, MBTPS2, MC1R, MC2R, MC4R, MC5R, MCHR1, MCHR2, MCL1, MCOLN1, MCOLN3, MCUB
29. MEGF8, MEN1, MEP1B, MERTK, MFN2, MFNG, MFSD4B, MFSD6, MGAM, MGAT1, MGAT2, MGAT3, MGAT4A, MGAT5, MGST1, MGST2, MGST3, MIA2, MICA, MIEF1, MIP, MKNK1, MKNK2, MLANA, MLC1, MLLT10, MMD, MME, MMEL1, MMGT1, MMP14, MMP15, MMP16, MMP23B, MMP24, MOG, MOGAT2, MOGS, MPG, MPIG6B, MPL, MPO, MPV17L, MPZ, MPZL2, MR1, MRAP, MRC1, MRC2, MRI1
30. MRS2, MS4A1, MS4A2, MS4A3, MSH5, MSLN, MSMO1, MSR1, MST1R, MTCH1, MTDH, MTFP1, MTNR1A, MTUS1, MTX1, MUC1, MUC13, MUC15, MUC16, MUC4, MUC6, MUL1, MUSK, MUSTN1, MYBL1, MYCBP2, MYCT1, MYOF, NAALAD2, NAGPA, NALCN, NAT10, NAT2, NCAM2, NCKAP1L, NCKIPSD, NCLN, NDC1, NDFIP1, NDN, NDRG2, NDRG4, NDST1, NDST3, NDUFA11, NDUFA13, NDUFA4, NDUFA9, NDUFB1, NDUFB5
31. NDUFB8, NDUFC2, NECTIN2, NECTIN3, NECTIN4, NELFB, NEO1, NEU1, NEU3, NEU4, NFAM1, NFASC, NGFR, NID2, NINJ2, NKX2-3, NLGN1, NLGN2, NLGN3, NLGN4X, NLRP6, NOL6, NOMO1, NOTCH1, NOTCH2, NOTCH3, NOX1, NPBWR1, NPBWR2, NPC1, NPC1L1, NPDC1, NPFFR2, NPHP1, NPHS1, NPHS2, NPIPA1, NPR3, NPSR1, NPTN, NPY1R, NRCAM, NRG1, NRG3, NRM, NRN1, NRP1, NRP2, NRSN2, NRXN1
32. NRXN2, NRXN3, NSDHL, NSG1, NSG2, NSMCE3, NTRK1, NTRK3, NTSR1, NTSR2, NUAK2, NUP210, NUP214, OCA2, OCIAD1, OCLN, OLR1, OMA1, OPALIN, OPCML, OPN1SW, OPN3, OPN4, OPRD1, OPRK1, OPRM1, OR10A6, OR10G7, OR10J3, OR10V1, OR13C4, OR13D1, OR13H1, OR1D2, OR1E2, OR1F1, OR1G1, OR1M1, OR2A7, OR2C1, OR2G2, OR2H2, OR2K2, OR2T11, OR2T8, OR2Y1, OR3A1, OR3A2, OR3A3, OR4F6
33. OR4N2, OR51B4, OR51B6, OR51E1, OR51F2, OR51I1, OR51I2, OR51Q1, OR51S1, OR52A1, OR52A4P, OR52A5, OR52E4, OR52E8, OR52H1, OR52I1, OR52K1, OR52N4, OR52N5, OR56A1, OR5AN1, OR5AR1, OR5B12, OR5B2, OR5D13, OR5H6, OR6A2, OR6C1, OR6F1, OR6V1, OR7C2, OR7G3, OR8A1, OR9G1, ORC5, ORMDL2, OSCAR, OSMR, OSTM1, OTOF, OTOP1, OXA1L, OXSM, OXTR, P2RX1, P2RX2, P2RX3, P2RX4, P2RX5, P2RX6
34. P2RX7, P2RY1, P2RY11, P2RY12, P2RY2, P2RY4, P2RY8, P4HTM, PAG1, PAM, PANK2, PANX1, PANX3, PAOX, PAQR7, PAQR8, PARL, PARM1, PARVA, PCDH1, PCDH11X, PCDH11Y, PCDH12, PCDH15, PCDH18, PCDH7, PCDH8, PCDH9, PCDHA1, PCDHA11, PCDHA12, PCDHA13, PCDHA2, PCDHA3, PCDHA4, PCDHA5, PCDHA6, PCDHA7, PCDHA8, PCDHA9, PCDHAC1, PCDHB14, PCDHB16, PCDHB5, PCDHB7, PCDHB8, PCDHGA11, PCNX4, PDCD1, PDCD11
35. PDCD1LG2, PDE10A, PDE3A, PDE3B, PDGFRA, PDGFRB, PDPN, PDSS1, PECAM1, PEDS1, PEMT, PERP, PEX10, PEX11A, PEX11B, PEX11G, PEX13, PEX14, PEX16, PEX2, PFKL, PGAP1, PGAP3, PGAP6, PGRMC1, PGRMC2, PHEX, PHF6, PHKG2, PHTF1, PHTF2, PIGA, PIGB, PIGH, PIGK, PIGM, PIGN, PIGO, PIGQ, PIGT, PIGZ, PIK3CG, PILRB, PISD, PKD1L1, PKD1L2, PKD2, PKD2L1, PKD2L2, PKDREJ
36. PKMYT1, PLA2G15, PLA2G2F, PLA2R1, PLAT, PLB1, PLEC, PLEKHH2, PLLP, PLN, PLP1, PLP2, PLPP1, PLPP2, PLPP7, PLPPR1, PLPPR4, PLVAP, PLXNA1, PLXNA2, PLXNA3, PLXNB1, PLXNB2, PLXNB3, PMEL, PMEPA1, PMP22, PNKD, PNMA8A, PNPLA2, PNPLA6, PNPLA8, POLR1A, POMT1, POMT2, POR, POTEG, PPAN, PPIB, PPM1J, PREB, PRIMA1, PRLHR, PRLR, PROCR, PRODH2, PROM1, PROM2, PRRG2, PRRG3
37. PRSS8, PSCA, PSD2, PSEN1, PSEN2, PSENEN, PSKH1, PSMA8, PSMD7, PTAFR, PTCH1, PTCH2, PTDSS2, PTGDR, PTGER2, PTGER3, PTGER4, PTGFR, PTGFRN, PTGIS, PTGS1, PTK7, PTPN1, PTPN2, PTPN5, PTPRA, PTPRC, PTPRCAP, PTPRD, PTPRE, PTPRF, PTPRG, PTPRJ, PTPRK, PTPRM, PTPRN, PTPRN2, PTPRO, PTPRR, PTPRS, PTPRT, PTPRU, PTPRZ1, PTRH2, PTTG1IP, PVR, PXMP4, QSOX1, QSOX2, RABGAP1
38. RADIL, RAMP1, RAMP2, RAMP3, RASA4, RCE1, RDH10, RDH12, RDM1, RECQL5, REEP6, RET, RGMB, RGS12, RHBDL1, RHCE, RHCG, RHD, RHO, RHOT1, RHOT2, RIF1, RMDN3, RNASEL, RNF112, RNF128, RNF13, RNF130, RNF139, RNF144A, RNF144B, RNF170, RNF19A, RNF24, RNF5, ROBO4, ROR1, ROR2, RPGR, RPL14, RPL6, RPN1, RPS6KA2, RPS6KA4, RPTOR, RRH, RRM2B, RRP12, RTN1, RTN2
39. RTN3, RTN4, RTP1, RTP4, RUNX2, RXFP2, RXFP3, RXFP4, RYR1, S100A10, S1PR1, S1PR2, S1PR3, S1PR4, S1PR5, SACM1L, SC5D, SCAMP1, SCAMP2, SCAMP3, SCAMP5, SCAP, SCARA3, SCARB2, SCARF1, SCD, SCD5, SCN10A, SCN11A, SCN1A, SCN1B, SCN2A, SCN2B, SCN3A, SCN3B, SCN4A, SCN5A, SCN7A, SCNN1A, SCNN1B, SCNN1D, SCNN1G, SCO2, SCYL3, SDAD1, SDC1, SDC2, SDC3, SDC4, SDCBP
40. SDHC, SDK1, SEC11A, SEC11C, SEC22A, SEC22B, SEC22C, SEC61A1, SEC61G, SEC62, SEC63, SECTM1, SEL1L, SELE, SELL, SELP, SELPLG, SEMA4A, SEMA4B, SEMA4C, SEMA4F, SEMA6A, SEMA6C, SEMA6D, SEMA7A, SEPTIN4, SERINC1, SERINC3, SERP1, SERPINA1, SERPINA13P, SERPINA3, SERPINA4, SERPINA6, SERPINA7, SERPINB13, SERPINB7, SERPIND1, SERPINH1, SEZ6L2, SF3B1, SFTPC, SFXN1, SFXN3, SGCA, SGCB, SGCD, SGCE, SGCG, SGCZ
41. SGMS1, SGMS2, SGPL1, SGPP1, SGPP2, SGSM3, SH3TC2, SHISA5, SIGIRR, SIGLEC1, SIGLEC11, SIGLEC15, SIGLEC6, SIGMAR1, SIK1, SIK2, SIRPA, SIRPB1, SIRPG, SIT1, SLAMF1, SLAMF6, SLAMF7, SLC10A1, SLC10A2, SLC10A3, SLC10A7, SLC11A1, SLC11A2, SLC12A1, SLC12A2, SLC12A4, SLC12A5, SLC12A6, SLC12A7, SLC12A8, SLC12A9, SLC13A3, SLC13A5, SLC14A1, SLC14A2, SLC15A1, SLC16A1, SLC16A10, SLC16A2, SLC16A3, SLC16A4, SLC16A5, SLC16A8, SLC17A3
42. SLC17A4, SLC17A5, SLC17A6, SLC18A2, SLC19A1, SLC19A2, SLC19A3, SLC1A1, SLC1A2, SLC1A3, SLC1A5, SLC1A6, SLC20A2, SLC22A1, SLC22A12, SLC22A13, SLC22A14, SLC22A16, SLC22A2, SLC22A3, SLC22A5, SLC22A6, SLC22A7, SLC22A9, SLC23A1, SLC23A2, SLC24A1, SLC24A2, SLC24A4, SLC25A1, SLC25A14, SLC25A15, SLC25A17, SLC25A18, SLC25A2, SLC25A20, SLC25A21, SLC25A22, SLC25A23, SLC25A29, SLC25A3, SLC25A31, SLC25A35, SLC25A38, SLC25A4, SLC25A40, SLC25A46, SLC25A47, SLC25A5, SLC25A52
43. SLC25A53, SLC26A1, SLC26A11, SLC26A2, SLC26A4, SLC26A5, SLC26A6, SLC26A7, SLC26A8, SLC26A9, SLC27A2, SLC27A5, SLC28A1, SLC28A2, SLC29A1, SLC29A2, SLC29A4, SLC2A11, SLC2A12, SLC2A13, SLC2A2, SLC2A3, SLC2A4, SLC2A5, SLC2A6, SLC2A8, SLC2A9, SLC30A2, SLC30A3, SLC30A4, SLC30A5, SLC30A6, SLC30A7, SLC30A8, SLC30A9, SLC31A1, SLC31A2, SLC32A1, SLC33A1, SLC34A2, SLC35A2, SLC35A3, SLC35A5, SLC35B1, SLC35C1, SLC35D1, SLC35D2, SLC35G2, SLC36A1, SLC37A3
44. SLC38A1, SLC38A2, SLC38A3, SLC38A4, SLC39A1, SLC39A14, SLC39A2, SLC39A3, SLC39A6, SLC39A7, SLC39A8, SLC3A1, SLC3A2, SLC40A1, SLC41A2, SLC44A4, SLC45A2, SLC46A2, SLC49A4, SLC4A10, SLC4A2, SLC4A3, SLC4A4, SLC4A5, SLC4A7, SLC4A8, SLC51B, SLC52A1, SLC5A1, SLC5A2, SLC5A3, SLC5A4, SLC5A7, SLC67A1, SLC6A11, SLC6A12, SLC6A13, SLC6A14, SLC6A15, SLC6A16, SLC6A18, SLC6A19, SLC6A2, SLC6A20, SLC6A3, SLC6A4, SLC6A5, SLC6A6, SLC6A7, SLC6A8
45. SLC6A9, SLC7A1, SLC7A10, SLC7A11, SLC7A13, SLC7A2, SLC7A4, SLC7A7, SLC7A8, SLC8A1, SLC8A2, SLC8A3, SLC8B1, SLC9A1, SLC9A2, SLC9A3, SLC9A5, SLC9A6, SLC9A7, SLC9A8, SLCO1A2, SLCO1B1, SLCO1B3, SLCO1C1, SLCO3A1, SLCO4A1, SLCO4C1, SLF1, SLITRK1, SLITRK3, SLITRK5, SLMAP, SLN, SMG9, SMPD1, SMPD2, SMPD3, SNN, SNRK, SNX13, SNX14, SOAT1, SOAT2, SON, SORCS1, SORCS2, SORCS3, SORT1, SOX1, SPACA1
46. SPAG9, SPAST, SPATA9, SPCS2, SPCS3, SPG7, SPINT1, SPINT2, SPN, SPNS1, SPPL2A, SPPL2B, SPPL3, SPTLC1, SPTLC2, SQLE, SRD5A1, SRD5A2, SREBF1, SREBF2, SREK1, SRPRB, SSC4D, SSPN, SSR2, SSR3, SSR4, SSTR1, SSTR2, SSTR3, SSTR4, SSTR5, ST14, ST3GAL1, ST3GAL2, ST3GAL3, ST3GAL5, ST3GAL6, ST6GAL1, ST6GALNAC1, ST6GALNAC4, ST8SIA1, ST8SIA3, ST8SIA5, ST8SIA6, STARD3, STARD3NL, STEAP1, STEAP1B, STEAP2
47. STEAP3, STIM1, STIM2, STIMATE, STK35, STOM, STOML1, STOML3, STRA6, STRADB, STS, STT3A, STUM, STX12, STX16, STX18, STX1A, STX1B, STX2, STX3, STX4, STX5, STX6, STX7, STX8, STYK1, SUN1, SUN2, SURF1, SURF4, SUSD6, SV2A, SV2B, SV2C, SVOP, SYNE1, SYNE2, SYNE3, SYNGR1, SYNGR3, SYNGR4, SYNJ2BP, SYNPR, SYNRG, SYPL1, SYPL2, SYS1, SYT1, SYT11, SYT13
48. SYT14, SYT2, SYT3, SYT4, SYT5, SYT7, SYT8, SYT9, SYVN1, TACR1, TACR2, TAF1B, TAF6L, TAFAZZIN, TAOK2, TAP1, TAP2, TAPBP, TAPBPL, TAS1R1, TAS1R2, TAS2R1, TAS2R4, TAS2R5, TAS2R7, TAS2R8, TAS2R9, TBXA2R, TBXAS1, TCIRG1, TCTN3, TECR, TECTA, TEK, TENM1, TENM3, TENM4, TENT4A, TEX14, TEX35, TFF3, TGFA, TGFBR1, TGFBR2, TGFBR3, TGOLN2, THAP11, THBD, THSD1, TIMM17A
49. TIMM17B, TIMM21, TIMM22, TIMM23, TIMM50, TIMMDC1, TLCD3A, TLCD3B, TLCD4, TLE2, TLR1, TLR10, TLR2, TLR3, TLR4, TLR6, TLR7, TLR8, TM4SF1, TM4SF4, TM7SF2, TM7SF3, TM9SF1, TM9SF2, TM9SF3, TMBIM6, TMC2, TMED1, TMED10, TMEFF1, TMEM115, TMEM117, TMEM126A, TMEM130, TMEM132A, TMEM143, TMEM14B, TMEM168, TMEM185A, TMEM186, TMEM187, TMEM192, TMEM237, TMEM243, TMEM33, TMEM43, TMEM47, TMEM50A, TMEM50B, TMEM67
50. TMEM8B, TMEM9, TMEM91, TMEM98, TMIGD3, TMPO, TMPRSS11D, TMPRSS13, TMPRSS2, TMPRSS3, TMPRSS4, TMPRSS6, TMPRSS9, TMTC2, TMUB2, TMX1, TNFRSF10B, TNFRSF10C, TNFRSF10D, TNFRSF11A, TNFRSF12A, TNFRSF13B, TNFRSF13C, TNFRSF14, TNFRSF17, TNFRSF18, TNFRSF19, TNFRSF1A, TNFRSF21, TNFRSF25, TNFRSF8, TNFRSF9, TNFSF10, TNFSF11, TNFSF12, TNFSF13, TNFSF13B, TNFSF14, TNFSF4, TNFSF8, TNFSF9, TNMD, TNRC6A, TOM1L1, TOMM20, TOMM22, TOMM70, TOP1MT, TOR1A, TOR1AIP1
51. TPBG, TPM3, TPO, TPSG1, TPST1, TPTE, TPTE2, TRAM1, TRAM2, TRAT1, TREM2, TREML1, TREX1, TRHR, TRIM13, TRIM55, TRO, TRPA1, TRPC1, TRPC3, TRPC4, TRPC5, TRPM1, TRPM2, TRPM3, TRPM5, TRPM6, TRPM7, TRPV1, TRPV2, TRPV3, TRPV4, TRPV5, TSC1, TSEN2, TSHR, TSLP, TSPAN6, TSPAN9, TSPO, TTYH2, TUBGCP6, TUSC3, TYRO3, TYROBP, TYRP1, UBA2, UBA5, UBE2J1, UBE2J2
52. UBE2V1, UBIAD1, UBQLN4, UCHL1, UCHL3, UGCG, UGGT1, UGT1A1, UGT1A3, UGT1A4, UGT1A6, UGT1A8, UGT1A9, UGT2A1, UGT2A2, UGT2B10, UGT2B11, UGT2B17, UGT2B28, UGT2B4, UGT2B7, ULBP3, ULK1, UMODL1, UNC50, UNC5A, UNC5B, UPK1A, UPK1B, UPK3A, UQCR11, URGCP, USE1, USO1, USP9X, UTP18, UTS2R, UTY, VAMP1, VAMP2, VAMP3, VAMP5, VAMP7, VAMP8, VANGL2, VAPA, VAPB, VASN, VCAM1, VEGFA
53. VEZT, VIPR1, VKORC1, VKORC1L1, VLDLR, VMA21, VMP1, VNN2, VOPP1, VPS33A, VRK2, VSIG10, VSIG2, VSIG4, VSIR, VTCN1, VTI1B, WBP1, WDFY3, WFS1, WNT16, WNT2B, WNT7A, WNT7B, XK, XPR1, YIF1A, YIPF1, YIPF2, YIPF3, YIPF4, YIPF6, YME1L1, ZBTB48, ZDHHC15, ZDHHC16, ZDHHC17, ZDHHC3, ZDHHC8, ZEB1, ZFAND6, ZFPL1, ZFYVE28, ZMAT1, ZMPSTE24, ZMYM2, ZMYM5, ZNF589, ZNRF4, ZP2
54. ZP3, ZP4, ZPBP, ZXDA